MNXR116622: RXN-10982.c

Reaction: 1D-myo-inositol 3-phosphate (MNXM1364686) + ATP (MNXM3) = H(+) (MNXM1) + ADP (MNXM40333) + D-myo-inositol (3,6)-bisphosphate (MNXM91165)
Mass and charge balanced.

The same reaction in each source database:
- MetaCyc RXN-10982: 1D-myo-inositol 3-monophosphate + ATP => H+ + D-myo-inositol (3,6)-bisphosphate + ADP
- ModelSEED rxn21282 (RXN-10982.c): ATP + Inositol 3-phosphate = ADP + H+ + 1D-myo-inositol (3,6)-bisphosphate
